A KEGG ortholog group

## Reactions catalysed
  Cortolone + NAD+ <=> Tetrahydrocortisone + NADH + H+ (R04831)
  Cortol + NAD+ <=> Urocortisol + NADH + H+ (R04834)
  3alpha,20alpha,21-Trihydroxy-5beta-pregnan-11-one + NAD+ <=> 3alpha,21-Dihydroxy-5beta-pregnane-11,20-dione + NADH + H+ (R04844)
  Pregnanediol + NAD+ <=> Pregnanolone + NADH + H+ (R04847)

## Pathways
  Steroid hormone biosynthesis (map00140)
  Metabolic pathways (map01100)

## Functional classification
  Enzymes > 1. Oxidoreductases > 1.1  Acting on the CH-OH group of donors > 1.1.1  With NAD+ or NADP+ as acceptor > 1.1.1.53  this ortholog

This ortholog is 3alpha(or 20beta)-hydroxysteroid dehydrogenase.
KEGG ortholog K00038
Symbol: fabG3
EC: 1.1.1.53

## Genes in model organisms
  Mycobacterium tuberculosis H37Rv: fabG3

## Cross-references
  COG: COG1028
  GO: 0047044

## References
  Sweet F and Samant BR. Bifunctional enzyme activity at the same active site: study of 3 alpha and 20 beta activity by affinity alkylation of 3 alpha, 20 beta-hydroxysteroid dehydrogenase with 17-(bromoacetoxy)steroids. Biochemistry 19:978-86 (1980) PMID:6928375
  Yang JK et al. Directed evolution approach to a structural genomics project: Rv2002 from Mycobacterium tuberculosis. Proc Natl Acad Sci U S A 100:455-60 (2003) doi:10.1073/pnas.0137017100
